Reaction: octadecanoyl-CoA (MNXM1104352) + 2 Ferrocytochrome b5 (MNXM726619) + O2 (MNXM735438) = (9Z)-octadecenoyl-CoA (MNXM1364155) + 2 Ferricytochrome b5 (MNXM726600) + H2O (WATER)
Not balanced or not checked.
Compounds:
- octadecanoyl-CoA (MNXM1104352; chebi:57394), C39H66N7O17P3S, charge -4, SMILES CCCCCCCCCCCCCCCCCC(=O)SCCNC(=O)CCNC(=O)[C@H](O)C(C)(C)COP(=O)([O-])OP(=O)([O-])OC[C@H]1O[C@@H](N2C=NC3=C2N=CN=C3N)[C@H](O)[C@@H]1OP(=O)([O-])[O-]
- Ferrocytochrome b5 (MNXM726619; seedM:cpd11797)
- O2 (MNXM735438; chebi:15379), O2, charge 0, SMILES O=O
- (9Z)-octadecenoyl-CoA (MNXM1364155; chebi:57387), C39H64N7O17P3S, charge -4, SMILES CCCCCCCC/C=C\CCCCCCCC(=O)SCCNC(=O)CCNC(=O)[C@H](O)C(C)(C)COP(=O)([O-])OP(=O)([O-])OC[C@H]1O[C@@H](N2C=NC3=C2N=CN=C3N)[C@H](O)[C@@H]1OP(=O)([O-])[O-]
- Ferricytochrome b5 (MNXM726600; seedM:cpd11795)
- H2O (WATER; mnx:WATER), H2O, charge 0, SMILES [H]O[H]

The same reaction in each source database:
- ModelSEED: O2 + 2 H+ + strcoa + 2 Ferrocytochrome b5 = H2O + Oleoyl-CoA + 2 Ferricytochrome b5

Names: MGDG specific palmitate delta-7 desaturase  [SP:A8J015_CHLRE]; MGDG specific palmitate delta-7 desaturase [SP:A8J015_CHLRE]; R_R02222_c; steroyl-CoA,hydrogen-donor:oxygen oxidoreductase; stearoyl-CoA 9-desaturase
EC numbers: 1.14.19.1 (stearoyl-CoA 9-desaturase)
Source identifiers: ModelSEED rxn06134
MetaNetX MNXR153221
